Compound: Cinnamoylcocaine
KEGG compound C10852

[Properties]
* Formula: C19H23NO4
* Exact mass: 329.1627
* Mol weight: 329.39

[Classification]
* Phytochemical compounds > Alkaloids > Alkaloids derived from ornithine > Tropane alkaloids

[Cross-references]
* CAS: 521-67-5
* PubChem: 13035
* KNApSAcK: C00002284
* NIKKAJI: J10.204K
